Reaction: NADH + H+ + O2 + Terephthalate <-> NAD+ + (3S,4R)-3,4-Dihydroxycyclohexa-1,5-diene-1,4-dicarboxylate (SABIO-RK)